AMP biosynthesis via salvage pathway in Dichelobacter nodosus (strain VCS1703A)

Class: Purine metabolism

Sub-pathway: AMP from adenine
Step 1 of 1: Adenine phosphoribosyltransferase, gene apt (DNO_0414), UniProt A5EVW7, EC 2.4.2.7
  AMP + diphosphate = 5-phospho-alpha-D-ribose 1-diphosphate + adenine [RHEA:16609]
  Location: Cytoplasm
  Function: Catalyzes a salvage reaction resulting in the formation of AMP, that is energically less costly than de novo synthesis.
  Evidence for the pathway: by sequence model
